pentostatine, vidarabine biosynthetic gene cluster from Streptomyces antibioticus (MIBiG BGC0001735)

Organism: Streptomyces antibioticus (NCBI taxon 1890)
Biosynthetic class: other
Locus: KJ856912.1
Annotation: completeness unknown, quality questionable.

Compounds
- pentostatine: C11H16N4O4, 268.1172 Da; SMILES C1[C@@H]([C@H](O[C@H]1N2C=NC3=C2NC=NC[C@H]3O)CO)O; bioactivity: antiprotozoal, antiviral
- vidarabine: C10H13N5O4, 267.0968 Da; SMILES C1=NC2=C(C(=N1)N)N=CN2[C@H]3[C@H]([C@@H]([C@H](O3)CO)O)O; bioactivity: antiprotozoal, antiviral

Genes, in cluster order
- AOE46821.1: hypothetical protein
- AOE46822.1: hypothetical protein
- AOE46823.1: hypothetical protein
- AOE46824.1: hypothetical protein
- AOE46825.1: HTH-type transcriptional regulator SutR
- AOE46826.1: hypothetical protein
- AOE46827.1: F-box DNA helicase protein
- AOE46828.1: hypothetical protein
- AOE46829.1: hypothetical protein
- AOE46830.1: putative deoxyribonuclease
- AOE46831.1: nucleoid-associated protein Lsr2
- AOE46832.1: nuclear distribution protein
- AKA87333.1: putative LacI family transcriptional regulator. predicted role: regulatory
- penG (AKA87334.1): S-adenosyl-L-homocysteine hydrolase, NAD binding. predicted role: biosynthetic, additional; domains 2-Hacid_dh_C
- penF (AKA87335.1): metal dependent phosphohydrolase
- penE (AKA87336.1): major facilitator superfamily protein. predicted role: transport
- penD (AKA87337.1): adenosylhomocysteinase. predicted role: biosynthetic, additional; domains 2-Hacid_dh_C
- penC (AKA87338.1): saicar synthetase
- penB (AKA87339.1): short-chain dehydrogenase. predicted role: biosynthetic, additional; domain order PKS_KR
- penA (AKA87340.1): ATP phosphoribosyltransferase
- penJ (AOE46833.1): phytoene dehydrogenase
- penI (AOE46834.1): phytoene dehydrogenase
- penH (AOE46835.1): phytoene dehydrogenase
- AOE46836.1: hydroxybutyryl-CoA reductase. predicted role: biosynthetic, additional
- AOE46837.1: tubulin alpha-2 chain protein. predicted role: biosynthetic; domains cypI
- AOE46838.1: hypothetical protein. predicted role: biosynthetic, additional; domain order Thioesterase
- AOE46839.1: hypothetical protein
- AOE46840.1: nucleoprotein
- AOE46841.1: hypothetical protein
- AOE46842.1: polydeoxyribonucleotide synthase
- AOE46843.1: glycerophosphodiester phosphodiesterase
- AOE46844.1: tRNA(Glu)-specific nuclease

References: PMID 28111097